Curated model of A. baumannii ATCC 19606 (BioModels MODEL2406250008): Fatty acid metabolism (dodecanoic acid; c12:0)
Organism: Acinetobacter baumannii ATCC 19606 = CIP 70.34 = JCM 6841
1 reaction and 24 genes.

1. oxidation of dodecanoic acid, EC 6.2.1.3, 1.3.99.-, 1.3.99.3, 1.3.99.13, 4.2.1.17, 1.1.1.35, 2.3.1.16, 2.3.1.9, 1.3.99.7
   Dodecanoic acid + 6 CoA + 5 FAD + 5 NAD+ + ATP => 6 Acetyl-CoA + 5 FADH2 + 5 NADH + AMP + Diphosphate  (cytoplasm)
   Genes: PROKKA_00477 and (PROKKA_03590 or PROKKA_02492 or PROKKA_00821) and PROKKA_02218 and (PROKKA_03336 or PROKKA_00914) and (PROKKA_02348 or PROKKA_01590 or PROKKA_03335) and (PROKKA_00996 or PROKKA_00568 or PROKKA_03338 or PROKKA_03672 or PROKKA_03728 or PROKKA_03089 or PROKKA_01638 or PROKKA_02023 or PROKKA_03742 or PROKKA_03721 or PROKKA_03671 or PROKKA_00204 or PROKKA_00821 or PROKKA_00997) and PROKKA_00822